SLC33A2 (major facilitator superfamily domain containing 3)
Signalling relations curated in SPIKE. Organism: Homo sapiens.

Interacts with: APPBP2 (Y2H) [PMID 16189514, 17145710]; MDFI (Y2H) [PMID 16189514, 17145710]